Drug: Labuvirtide (INN)
KEGG drug D13020
Also called: Albuvirtide

Properties:
* Formula: C204H306N54O72
* Exact mass: 4664.1943
* Mol weight: 4666.93
* Type: Peptide Modified peptide
* Sequence: WEEWDREINN YTKLIHELIE ESQNQQEKNE QELL

Efficacy:
* Antiviral, HIV-1 gp41 fusion inhibitor

Targets:
* HIV-1 gp41

Pathways of the targets:
* Viral genome structure (ko03230)
* Viral life cycle - HIV-1 (ko03250)
* Virion - Human immunodeficiency virus (ko03260)

Class:
* Antiviral
* DG03107  Anti-HIV agent

Classification:
* Anatomical Therapeutic Chemical (ATC) classification > J ANTIINFECTIVES FOR SYSTEMIC USE > J05 ANTIVIRALS FOR SYSTEMIC USE > J05A DIRECT ACTING ANTIVIRALS > J05AX Other antivirals > J05AX33 Labuvirtide
* Drug groups > Antiviral > DG03107  Anti-HIV agent
* Antimicrobials > Antivirals > Entry, fusion or uncoating inhibitor > HIV gp41/gp120

Comment:
* ATC code: J05AX33

Cross-references:
* CAS: 2395796-76-4
* PubChem: 505028117
